Organism: Homo sapiens

Regulation collected from pathway and interaction resources:
- CD47 (Leukocyte surface antigen CD47) acts on [this gene product] [Cellinker; PMID 32589946]

Intercellular roles and location: adhesion, cell adhesion, intracellular, plasma membrane, receptor, transmembrane

Target: PCSK4
Identifier: Q6UW60
Protein name: Proprotein convertase subtilisin/kexin type 4